# 2-Amino-4-nitrotoluene + 3 NADPH + 3 H+ <=> 2,4-Diaminotoluene + 3 NADP+ + 2 H2O
KEGG reaction R09240

Equation
2-Amino-4-nitrotoluene + 3 NADPH + 3 H+ <=> 2,4-Diaminotoluene + 3 NADP+ + 2 H2O

Compounds
* H2O (C00001, H2O)
* NADPH (C00005, C21H30N7O17P3)
* NADP+ (C00006, C21H29N7O17P3)
* H+ (C00080, H)
* 2,4-Diaminotoluene (C14401, C7H10N2)
* 2-Amino-4-nitrotoluene (C16398, C7H8N2O2)

Substrate-product pairs
* NADPH / NADP+ (RC00001)
* 2,4-Diaminotoluene / 2-Amino-4-nitrotoluene (RC01333)

Pathways
* Nitrotoluene degradation (map00633)
* Microbial metabolism in diverse environments (map01120)

Enzymes
* (EC 1.7.1.-)

Comment
* NADPH nitroreductase
